Plasminogen (SMP0130469, PW132088)

Organism: Homo sapiens
Category: Metabolite Pathway / Physiological

Summary:
Plasminogen is a plasma glycoprotein. Plasminogen (PLG) is the zymogen of plasmin, the major enzyme that degrades fibrin clots. In addition to its binding and activation on fibrin clots, PLG also specifically interacts with cell surfaces where it is more efficiently activated by PLG activators, compared with the reaction in solution. This results in association of the broad-spectrum proteolytic activity of plasmin with cell surfaces that functions to promote cell migration. Plasmin is an important enzyme (EC 3.4.21.7) present in blood that degrades many blood plasma proteins, including fibrin clots. The degradation of fibrin is termed fibrinolysis. In humans, the plasmin protein (in the zymogen form of plasminogen) is encoded by the PLG gene. Plasmin is released as a zymogen called plasminogen (PLG) from the liver into the systemic circulation. Two major glycoforms of plasminogen are present in humans - type I plasminogen contains two glycosylation moieties (N-linked to N289 and O-linked to T346), whereas type II plasminogen contains only a single O-linked sugar (O-linked to T346). Type II plasminogen is preferentially recruited to the cell surface over the type I glycoform. Conversely, type I plasminogen appears more readily recruited to blood clots. n circulation, plasminogen adopts a closed, activation-resistant conformation. Upon binding to clots, or to the cell surface, plasminogen adopts an open form that can be converted into active plasmin by a variety of enzymes, including tissue plasminogen activator (tPA), urokinase plasminogen activator (uPA), kallikrein, and factor XII (Hageman factor). Fibrin is a cofactor for plasminogen activation by tissue plasminogen activator. Urokinase plasminogen activator receptor (uPAR) is a cofactor for plasminogen activation by urokinase plasminogen activator. The conversion of plasminogen to plasmin involves the cleavage of the peptide bond between Arg-561 and Val-562.

Proteins:
Coagulation factor VII (F7, P08709); Tissue factor (F3, P13726); Coagulation factor IX (F9, P00740); Prothrombin (F2, P00734); Coagulation factor VIII (F8, P00451); Coagulation factor V (F5, P12259); Coagulation factor X (F10, P00742); Plasminogen (PLG, P00747)

Compounds and other labels in the diagram:
Calcium; Liver

References:
PMID 6216475, PMID 3030813, PMID 22832192, PMID 17900274, PMID 6688357, PMID 2990550, PMID 14702039, PMID 2318848